kaempferol
Chrysemys picta, Comparative Toxicogenomics Database, MeSH C006552

Interactions in context:
- kaempferol binds to and results in increased activity of AR protein (PMID 33049310)
- kaempferol binds to and results in increased activity of ESR1 protein (PMID 33049310)
- kaempferol binds to and results in increased activity of THRA protein (PMID 33049310)
